RHEA:81863: mogroside IIIX + UDP-alpha-D-glucose = mogroside IVA + UDP + H(+)

Left side:
- mogroside IIIX [mogroside IIIA]: CHEBI:229952; formula C48H82O19, charge 0; SMILES C[C@H](CC[C@@H](O[C@@H]1O[C@H](CO[C@@H]2O[C@H](CO)[C@@H](O)[C@H](O)[C@H]2O)[C@@H](O)[C@H](O)[C@H]1O)C(C)(C)O)[C@H]1CC[C@@]2(C)[C@@H]3CC=C4[C@@H](CC[C@H](O[C@@H]5O[C@H](CO)[C@@H](O)[C@H](O)[C@H]5O)C4(C)C)[C@]3(C)[C@H](O)C[C@]12C
- UDP-alpha-D-glucose [UDP-α-D-glucose(2−)]: CHEBI:58885; formula C15H22N2O17P2, charge -2; SMILES O=c1ccn([C@@H]2O[C@H](COP(=O)([O-])OP(=O)([O-])O[C@H]3O[C@H](CO)[C@@H](O)[C@H](O)[C@H]3O)[C@@H](O)[C@H]2O)c(=O)[nH]1
Right side:
- mogroside IVA: CHEBI:229958; formula C54H92O24, charge 0; SMILES C[C@H](CC[C@@H](O[C@@H]1O[C@H](CO[C@@H]2O[C@H](CO)[C@@H](O)[C@H](O)[C@H]2O)[C@@H](O)[C@H](O)[C@H]1O)C(C)(C)O)[C@H]1CC[C@@]2(C)[C@@H]3CC=C4[C@@H](CC[C@H](O[C@@H]5O[C@H](CO[C@@H]6O[C@H](CO)[C@@H](O)[C@H](O)[C@H]6O)[C@@H](O)[C@H](O)[C@H]5O)C4(C)C)[C@]3(C)[C@H](O)C[C@]12C
- UDP [UDP(3−)]: CHEBI:58223; formula C9H11N2O12P2, charge -3; SMILES O=c1ccn([C@@H]2O[C@H](COP(=O)([O-])OP(=O)([O-])[O-])[C@@H](O)[C@H]2O)c(=O)[nH]1
- H(+) [hydron]: CHEBI:15378; formula H, charge 1; SMILES [H+]
Reaction SMILES (left to right): [H][C@@]12CC=C3C(C)(C)[C@@H](O[C@@H]4O[C@H](CO)[C@@H](O)[C@H](O)[C@H]4O)CC[C@@]3([H])[C@]1(C)[C@H](O)C[C@@]1(C)[C@@]2(C)CC[C@]1([H])[C@H](C)CC[C@@H](O[C@@H]1O[C@H](CO[C@@H]2O[C@H](CO)[C@@H](O)[C@H](O)[C@H]2O)[C@@H](O)[C@H](O)[C@H]1O)C(C)(C)O.O=C1C=CN([C@@H]2O[C@H](COP(=O)([O-])OP(=O)([O-])O[C@H]3O[C@H](CO)[C@@H](O)[C@H](O)[C@H]3O)[C@@H](O)[C@H]2O)C(=O)N1>>[H][C@@]12CC=C3C(C)(C)[C@@H](O[C@@H]4O[C@H](CO[C@@H]5O[C@H](CO)[C@@H](O)[C@H](O)[C@H]5O)[C@@H](O)[C@H](O)[C@H]4O)CC[C@@]3([H])[C@]1(C)[C@H](O)C[C@@]1(C)[C@@]2(C)CC[C@]1([H])[C@H](C)CC[C@@H](O[C@@H]1O[C@H](CO[C@@H]2O[C@H](CO)[C@@H](O)[C@H](O)[C@H]2O)[C@@H](O)[C@H](O)[C@H]1O)C(C)(C)O.O=C1C=CN([C@@H]2O[C@H](COP(=O)([O-])OP(=O)([O-])[O-])[C@@H](O)[C@H]2O)C(=O)N1.[H+]
Status: approved, chemically balanced.

Enzymes curated in Swiss-Prot (2 proteins, 1 organisms):
- Siraitia grosvenorii (Monk's fruit) (Momordica grosvenorii): UGT720-269-1, Mogroside I-A1 synthase (P0DO66; physiological direction left-to-right; experimental; PMID:27821754); UGT94-289-3, Mogroside IIIx synthase (P0DO67; physiological direction left-to-right; experimental; PMID:27821754, PMID:36248741, PMID:37375251)

Literature: PMID:36248741, PMID:27821754
